A KEGG ortholog group

Functional classification
  KEGG Orthology (KO) > Brite Hierarchies > Protein families: metabolism > Prenyltransferases
  Prenyltransferases > Compound prenylation > Indole prenyltransferase

This ortholog is cyclic dipeptide N-dimethylallyltransferase.
KEGG ortholog K14133
Symbol: CDPNPT
EC: 2.5.1.-

References
  Yin WB et al. CdpNPT, an N-prenyltransferase from Aspergillus fumigatus: overproduction, purification and biochemical characterisation. Chembiochem 8:1154-61 (2007) doi:10.1002/cbic.200700079
